iodide(in) + chloride(out) = iodide(out) + chloride(in)
Rhea reaction RHEA:72379

Left side:
- iodide (inside): CHEBI:16382; formula I, charge -1; SMILES [I-]
- chloride (outside): CHEBI:17996; formula Cl, charge -1; SMILES [Cl-]
Right side:
- iodide (outside): CHEBI:16382; formula I, charge -1; SMILES [I-]
- chloride (inside): CHEBI:17996; formula Cl, charge -1; SMILES [Cl-]
Reaction SMILES (left to right): [I-].[Cl-]>>[I-].[Cl-]
Status: approved, transport across a membrane, chemically balanced.
Cross-references: Reactome R-HSA-5627802.4

Enzymes curated in Swiss-Prot (10 proteins, 7 organisms):
- Homo sapiens (Human): SLC26A4, Pendrin (O43511; experimental; PMID:15155570, PMID:24051746); SLC26A2, Sulfate transporter (P50443; by similarity)
- Mus musculus (Mouse): Slc26a2, Sulfate transporter (Q62273; experimental; PMID:22190686); Slc26a4, Pendrin (Q9R155; experimental; PMID:18565999)
- Bos taurus (Bovine): SLC26A2, Sulfate transporter (Q9BEG8; by similarity)
- Bubalus bubalis (Domestic water buffalo): SLC26A2, Sulfate transporter (Q69DJ1; by similarity)
- Equus caballus (Horse): SLC26A2, Sulfate transporter (Q65AC2; by similarity)
- Ovis aries (Sheep): SLC26A2, Sulfate transporter (Q9GJY3; by similarity)
- Rattus norvegicus (Rat): Slc26a2, Sulfate transporter (O70531; by similarity); Slc26a4, Pendrin (Q9R154; by similarity)

Literature: PMID:10192399, PMID:18565999, PMID:22190686
